Pathway figure: FGFR1 promotes the stem cell-like phenotype of FGFR1-amplified non-small cell lung cancer cells through the Hedgehog pathway
Paper: FGFR1 promotes the stem cell-like phenotype of FGFR1-amplified non-small cell lung cancer cells through the Hedgehog pathway. Wenxiang Ji, et al. Oncotarget. 2016 Mar 22;7(12):15118-15134. PMC4924774, F8

Caption: After binding with the FGFR1, bFGF stimulates the phosphorylation of FGFR1 and its downstream signaling component, leading to the upregulation of GLI2 expression and its transcriptional activity.
